IL-32θ inhibits stemness and epithelial-mesenchymal transition of cancer stem cells via the STAT3 pathway in colon cancer
IL-32θ inhibits stemness and epithelial-mesenchymal transition of cancer stem cells via the STAT3 pathway in colon cancer. Yesol Bak, et al. Oncotarget. 2016 Feb 9;7(6):7307-7317. PMC4872787, F6

The stemness of HT29 cells and EMT were inhibited by IL-32θ via inhibition of the STAT3-ZEB1 pathway and subsequent regulation of downstream factors.

Automatic matches of the figure's words to Homo sapiens gene names (unchecked): IL32, STAT3, ZEB1, BMI1, SOX2, CDH1, NANOG
